mycophenolyl-CoA + H2O = mycophenolate + CoA + H(+)
Rhea reaction RHEA:66704

Left side:
- mycophenolyl-CoA [mycophenolyl-CoA(4−)]: CHEBI:167447; formula C38H50N7O21P3S, charge -4; SMILES COc1c(C)c2c(c(O)c1C/C=C(\C)CCC(=O)SCCNC(=O)CCNC(=O)[C@H](O)C(C)(C)COP(=O)([O-])OP(=O)([O-])OC[C@H]1O[C@@H](n3cnc4c(N)ncnc43)[C@H](O)[C@@H]1OP(=O)([O-])[O-])C(=O)OC2
- H2O [water]: CHEBI:15377; formula H2O, charge 0; SMILES O
Right side:
- mycophenolate: CHEBI:62932; formula C17H19O6, charge -1; SMILES COc1c(C)c2c(c(O)c1C/C=C(\C)CCC(=O)[O-])C(=O)OC2
- CoA [coenzyme A(4−)]: CHEBI:57287; formula C21H32N7O16P3S, charge -4; SMILES CC(C)(COP(=O)([O-])OP(=O)([O-])OC[C@H]1O[C@@H](n2cnc3c(N)ncnc32)[C@H](O)[C@@H]1OP(=O)([O-])[O-])[C@@H](O)C(=O)NCCC(=O)NCCS
- H(+) [hydron]: CHEBI:15378; formula H, charge 1; SMILES [H+]
Reaction SMILES (left to right): COC1=C(C/C=C(\C)CCC(=O)SCCNC(=O)CCNC(=O)[C@H](O)C(C)(C)COP(=O)([O-])OP(=O)([O-])OC[C@H]2O[C@@H](N3C=NC4=C3N=CN=C4N)[C@H](O)[C@@H]2OP(=O)([O-])[O-])C(O)=C2C(=O)OCC2=C1C.[H]O[H]>>COC1=C(C)C2=C(C(=O)OC2)C(O)=C1C/C=C(\C)CCC(=O)[O-].CC(C)(COP(=O)([O-])OP(=O)([O-])OC[C@H]1O[C@@H](N2C=NC3=C2N=CN=C3N)[C@H](O)[C@@H]1OP(=O)([O-])[O-])[C@@H](O)C(=O)NCCC(=O)NCCS.[H+]
Status: approved, chemically balanced.
Gene Ontology function: GO:0016289 acyl-CoA hydrolase activity
Specific form of: an acyl-CoA + H2O = a carboxylate + CoA + H(+) (RHEA:70423)

Enzymes curated in Swiss-Prot (3 proteins, 2 organisms):
- Penicillium brevicompactum: mpaH', Type I acyl-CoA thioesterase mpaH' (A0A0B5LB55; physiological direction left-to-right; experimental; PMID:31209052, PMID:33843134); mpaH, Type I acyl-CoA thioesterase mpaH (F1DBB4; physiological direction left-to-right; curator inference; PMID:21398490)
- Penicillium roqueforti (strain FM164): mpaH, Type I acyl-CoA thioesterase mpaH (W6QL41; physiological direction left-to-right; by similarity)

Literature: PMID:31209052
